Reaction: Homo(2)-citrate = cis-(homo)2aconitate + H2O
Not balanced or not checked.

The same reaction in each source database:
- SABIO-RK: H2O + cis-Homo(2)-aconitate = Homo(2)-citrate

Names: homoaconitate hydratase
EC numbers: 4.2.1.36 (homoaconitate hydratase)
Source identifiers: SABIO-RK 11848
MetaNetX MNXR130849
